aspirin triggered resolvin D biosynthesis

Source: MetaCyc pathway diagram

Identifier: PWY66-395

Processes:
1. a [glycerolipid]-(4Z,7Z,10Z,13Z,16Z,19Z)-docosahexaenoate + H2O => a glycerolipid + H+ + (4Z,7Z,10Z,13Z,16Z,19Z)-docosahexaenoate
2. (4Z,7Z,10Z,13Z,16Z,19Z)-docosahexaenoate + O2 => 17R-hydroperoxydocosahexaenoate
   catalysed by: COX-2 [membrane]
3. 17R-hydroperoxydocosahexaenoate + H+ + NADPH => NADP+ + H2O + 17R-hydroxydocosahexaenoate
4. O2 + 17R-hydroxydocosahexaenoate => 4S-hydroperoxy,17R-hydroxydocosahexaenoate
   catalysed by: 5-LO
5. 4S-hydroperoxy,17R-hydroxydocosahexaenoate => H2O + 4,5-epoxy-17R-hydroxy-docosahexaenoate
6. H2O + 4,5-epoxy-17R-hydroxy-docosahexaenoate => aspirin triggered resolvin D3
7. 4,5-epoxy-17R-hydroxy-docosahexaenoate + H2O => aspirin triggered resolvin D4
8. O2 + 17R-hydroxydocosahexaenoate => 7S-hydroperoxy,17R-hydroxy-docosahexaenoate
   catalysed by: 5-LO
9. 7S-hydroperoxy,17R-hydroxy-docosahexaenoate => 7(8)-epoxy-17R-hydroxy-docosahexaenoate + H2O
10. 7(8)-epoxy-17R-hydroxy-docosahexaenoate + H2O => aspirin triggered resolvin D1
11. H2O + 7(8)-epoxy-17R-hydroxy-docosahexaenoate => aspirin triggered resolvin D2
